A human disease entry

Pathogens
- Streptococcus pyogenes

Drugs
- Penicillin G procaine

The disease described above: Erysipelas
KEGG disease H01517
Category: Bacterial infectious disease

Streptococcus pyogenes (group A Streptococcus) is the usual etiologic agent of erysipelas. Symptoms and signs of erysipelas are chills, fever, a well-demarcated, erythematous, indurated, rapidly spreading patch with a palpable advancing border on the face or extremities. This disease most frequently affects infants, small children and the elderly.

Parent group
- Streptococcal infection

Classification
- Human diseases in ICD-11 classification > 01 Certain infectious or parasitic diseases > Pyogenic bacterial infections of the skin or subcutaneous tissues > 1B70  Bacterial cellulitis, erysipelas or lymphangitis
- Genome-based classification of infectious diseases > Bacterial infections > Infections caused by Gram-positive bacteria

Cross-references
- ICD-11: 1B70.0
- MeSH: D004886
- MedlinePlus: 000618

References
- Celestin R et al. Erysipelas: a common potentially dangerous infection. Acta Dermatovenerol Alp Pannonica Adriat 16:123-7 (2007)
- Stevens DL and Bryant AE. Impetigo, Erysipelas and Cellulitis Streptococcus pyogenes: Basic Biology to Clinical Manifestations (2016)
